Organism: Homo sapiens
Modification: phosphorylation

Substrates and sites (the sources may list a subunit or partner of the modifying enzyme):
1. AANAT: Thr76 [HPRD, phosphoELM]; Ser250 [HPRD, PhosphoSite, phosphoELM]
2. ABCA1: Ser1042 [HPRD, PhosphoSite, phosphoELM]; Ser2054 [HPRD, PhosphoSite, phosphoELM]
3. ABCB1: Ser667 [HPRD, PhosphoSite, phosphoELM]; Ser683 [HPRD, PhosphoSite, phosphoELM]
4. ACLY: Ser455 [HPRD, PhosphoSite, phosphoELM]
5. ADD1: Ser59 [PhosphoSite, phosphoELM]; Ser408 [HPRD, PhosphoSite, phosphoELM]; Ser436 [HPRD, PhosphoSite, phosphoELM]; Ser512 [PhosphoSite, phosphoELM]
6. ADD2: Thr55 [PhosphoSite, phosphoELM]
7. ADRB2: Ser262 [HPRD, PhosphoSite, phosphoELM]; Ser345 [HPRD, PhosphoSite, phosphoELM]; Ser346 [HPRD, PhosphoSite, phosphoELM]
8. AKAP13: Ser1565 [HPRD, PhosphoSite, phosphoELM]; Ser2737 [PhosphoSite, phosphoELM]
9. ALOX5: Ser272 [HPRD, PhosphoSite, phosphoELM]; Ser524 [PhosphoSite, phosphoELM]
10. ANXA1: Thr216 [HPRD, PhosphoSite, phosphoELM]
11. APC: Ser2054 [HPRD, PhosphoSite, phosphoELM]
12. AQP2: Ser256 [HPRD, PhosphoSite, phosphoELM]
13. ASIC1: Ser525 [HPRD, PhosphoSite, phosphoELM]
14. ATF2: Ser62 [PhosphoSite, phosphoELM]
15. AURKA: Thr288 [HPRD, PhosphoSite, phosphoELM]
16. BAD: Ser75 [HPRD, PhosphoSite, phosphoELM]
17. BRAF: Ser429 [HPRD, PhosphoSite, phosphoELM]
18. CACNB2: Thr219 [HPRD, phosphoELM]; Ser514 [HPRD, phosphoELM]; Ser533 [HPRD, phosphoELM]; Ser534 [HPRD, phosphoELM]
19. CAD: Ser1406 [HPRD, PhosphoSite, phosphoELM]
20. CAMKK1: Thr108 [HPRD, PhosphoSite, phosphoELM]
21. CAPN2: Ser369 [PhosphoSite, phosphoELM]; Thr370 [PhosphoSite, phosphoELM]
22. CCND1: Ser90 [HPRD, PhosphoSite, phosphoELM]; Ser197 [HPRD, PhosphoSite, phosphoELM]; Ser234 [HPRD, PhosphoSite, phosphoELM]
23. CDK16: Ser86 [HPRD, PhosphoSite, phosphoELM]; Ser184 [HPRD, PhosphoSite, phosphoELM]; Ser193 [HPRD, PhosphoSite, phosphoELM]; Ser227 [HPRD, PhosphoSite, phosphoELM]
24. CEBPB: Ser288 [HPRD, PhosphoSite, phosphoELM]
25. CETN1: Ser170 [HPRD, phosphoELM]
26. CETN2: Ser170 [PhosphoSite, phosphoELM]
27. CFTR: Ser660 [HPRD, PhosphoSite, phosphoELM]; Ser700 [HPRD, PhosphoSite, phosphoELM]; Ser737 [HPRD, PhosphoSite, phosphoELM]; Ser753 [PhosphoSite, phosphoELM]; Ser768 [HPRD, PhosphoSite, phosphoELM]; Ser795 [HPRD, PhosphoSite, phosphoELM]; Ser813 [HPRD, PhosphoSite, phosphoELM]
28. CGB3: Ser86 [HPRD, phosphoELM]; Ser116 [HPRD, phosphoELM]; Thr117 [HPRD, PhosphoSite, phosphoELM]
29. CIITA: Ser834 [HPRD, PhosphoSite, phosphoELM]; Ser1050 [HPRD, PhosphoSite, phosphoELM]
30. CSF2RB: Ser601 [PhosphoSite, phosphoELM]
31. CTPS1: Thr455 [PhosphoSite, phosphoELM]
32. CUL5: Ser730 [HPRD, PhosphoSite, phosphoELM]
33. CUX1: Ser1226 [PhosphoSite, phosphoELM]
34. DMTN: Ser403 [HPRD, PhosphoSite, phosphoELM]
35. DNM1L: Ser637 [PhosphoSite, phosphoELM]
36. DSP: Ser2849 [HPRD, PhosphoSite, phosphoELM]
37. EPB42: Ser278 [PhosphoSite, phosphoELM]
38. ESR1: Ser236 [PhosphoSite, phosphoELM]
39. ETV5: Ser367 [PhosphoSite, phosphoELM]
40. FGA: Ser460 [HPRD, phosphoELM]
41. FXYD1: Ser83 [HPRD, PhosphoSite, phosphoELM]
42. GABRB1: Ser434 [phosphoELM]
43. GFPT1: Ser205 [HPRD, PhosphoSite, phosphoELM]; Ser235 [PhosphoSite, phosphoELM]
44. GFPT2: Ser202 [PhosphoSite, phosphoELM]
45. GJB1: Ser233 [HPRD, PhosphoSite, phosphoELM]
46. GMFB: Thr27 [HPRD, PhosphoSite, phosphoELM]; Ser83 [HPRD, PhosphoSite, phosphoELM]
47. GNA13: Thr203 [HPRD, PhosphoSite, phosphoELM]
48. GP1BB: Ser191 [HPRD, PhosphoSite, phosphoELM]
49. GRIA1: Ser873 [HPRD, PhosphoSite, phosphoELM]
50. GRIA4: Ser862 [HPRD, PhosphoSite, phosphoELM]
51. GRIK2: Ser697 [PhosphoSite, phosphoELM]; Ser715 [HPRD, phosphoELM]
52. GRK1: Ser21 [HPRD, PhosphoSite, phosphoELM]
53. GRK2: Ser685 [HPRD, PhosphoSite, phosphoELM]
54. GRK7: Ser23 [PhosphoSite, phosphoELM]; Ser36 [PhosphoSite, phosphoELM]
55. GSK3A: Ser21 [HPRD, PhosphoSite, phosphoELM]
56. GSK3B: Ser9 [HPRD, PhosphoSite, phosphoELM]
57. H2BC5: Ser15 [phosphoELM]; Ser33 [PhosphoSite, phosphoELM]; Ser37 [PhosphoSite, phosphoELM]
58. HAND1: Ser98 [HPRD, PhosphoSite, phosphoELM]; Thr107 [HPRD, phosphoELM]; Ser109 [HPRD, phosphoELM]
59. HDAC8: Ser39 [HPRD, PhosphoSite, phosphoELM]
60. HMGN1: Ser21 [HPRD, PhosphoSite, phosphoELM]; Ser25 [HPRD, PhosphoSite, phosphoELM]
61. HNRNPA1: Ser199 [PhosphoSite, phosphoELM]
62. HNRNPD: Ser87 [HPRD, PhosphoSite, phosphoELM]
63. HRH1: Ser398 [PhosphoSite, phosphoELM]
64. ITGA4: Ser1021 [HPRD, PhosphoSite, phosphoELM]
65. KCNH2: Ser283 [HPRD, PhosphoSite, phosphoELM]; Ser1137 [HPRD, PhosphoSite, phosphoELM]
66. LASP1: Ser146 [HPRD, PhosphoSite, phosphoELM]
67. LCP1: Ser5 [HPRD, PhosphoSite, phosphoELM]; Ser7 [PhosphoSite, phosphoELM]
68. LIPE: Ser853 [HPRD, PhosphoSite, phosphoELM]; Ser855 [HPRD, PhosphoSite, phosphoELM]; Ser950 [HPRD, PhosphoSite, phosphoELM]; Ser951 [HPRD, PhosphoSite, phosphoELM]
69. LRP1: Ser4517 [PhosphoSite, phosphoELM]; Ser4520 [HPRD, PhosphoSite, phosphoELM]
70. MAPT: Ser549 [HPRD, PhosphoSite, phosphoELM]
71. MC4R: Thr312 [HPRD, PhosphoSite, phosphoELM]; Ser329 [HPRD, PhosphoSite, phosphoELM]; Ser330 [HPRD, PhosphoSite, phosphoELM]
72. MIP: Ser229 [HPRD, PhosphoSite, phosphoELM]; Ser231 [HPRD, PhosphoSite, phosphoELM]
73. MSN: Thr558 [HPRD, PhosphoSite, phosphoELM]
74. MYBPC3: Ser275 [PhosphoSite, phosphoELM]; Ser284 [PhosphoSite, phosphoELM]; Ser311 [PhosphoSite, phosphoELM]
75. MYLK: Ser13 [phosphoELM]
76. NCF1: Ser303 [PhosphoSite, phosphoELM]; Ser320 [PhosphoSite, phosphoELM]; Ser328 [PhosphoSite, phosphoELM]; Ser348 [PhosphoSite, phosphoELM]; Ser359 [PhosphoSite, phosphoELM]; Ser370 [PhosphoSite, phosphoELM]
77. NEDD4L: Ser342 [HPRD, PhosphoSite, phosphoELM]; Thr367 [PhosphoSite, phosphoELM]; Ser448 [HPRD, PhosphoSite, phosphoELM]
78. NF2: Ser518 [HPRD, PhosphoSite, phosphoELM]
79. NFATC1: Ser232 [HPRD, PhosphoSite, phosphoELM]; Ser256 [HPRD, PhosphoSite, phosphoELM]; Ser281 [HPRD, PhosphoSite, phosphoELM]
80. NFE2L1: Ser599 [PhosphoSite, phosphoELM]
81. NFKB1: Ser338 [HPRD, PhosphoSite, phosphoELM]
82. NGFR: Ser303 [HPRD, PhosphoSite, phosphoELM]
83. NOLC1: Ser623 [HPRD, PhosphoSite, phosphoELM]
84. NOS3: Ser633 [HPRD, PhosphoSite, phosphoELM]
85. NPR1: Ser529 [HPRD, PhosphoSite, phosphoELM]
86. PAH: Ser16 [PhosphoSite, phosphoELM]
87. PDE3B: Ser318 [HPRD, PhosphoSite, phosphoELM]
88. PDE4B: Ser133 [HPRD, PhosphoSite, phosphoELM]
89. PDE5A: Ser102 [HPRD, PhosphoSite, phosphoELM]
90. PFKL: Thr773 [PhosphoSite, phosphoELM]
91. PIN1: Ser16 [PhosphoSite, phosphoELM]
92. PLCB3: Ser1105 [HPRD, PhosphoSite, phosphoELM]
93. PLCG1: Ser1249 [HPRD, PhosphoSite, phosphoELM]
94. PLN: Ser16 [HPRD, PhosphoSite, phosphoELM]
95. POU2F1: Ser408 [HPRD, PhosphoSite, phosphoELM]
96. PPP1R14A: Thr38 [HPRD, PhosphoSite, phosphoELM]
97. PPP1R14D: Thr58 [PhosphoSite, phosphoELM]
98. PPP1R3A: Ser48 [phosphoELM]; Ser65 [HPRD, PhosphoSite, phosphoELM]
99. PPP1R8: Ser178 [HPRD, PhosphoSite, phosphoELM]; Ser199 [HPRD, PhosphoSite, phosphoELM]
100. PRKAR2A: Ser99 [HPRD, PhosphoSite, phosphoELM]
101. PRKAR2B: Ser114 [HPRD, PhosphoSite, phosphoELM]
102. PSEN1: Ser310 [HPRD, PhosphoSite, phosphoELM]
103. PTBP1: Ser16 [HPRD, PhosphoSite, phosphoELM]
104. PTGER4: Ser222 [phosphoELM]; Ser259 [phosphoELM]
105. PTPN12: Ser39 [HPRD, PhosphoSite, phosphoELM]; Ser435 [HPRD, PhosphoSite, phosphoELM]
106. PTPN7: Ser149 [HPRD, PhosphoSite, phosphoELM]
107. RAF1: Ser43 [HPRD, PhosphoSite, phosphoELM]; Ser259 [HPRD, PhosphoSite, phosphoELM]; Ser621 [HPRD, PhosphoSite, phosphoELM]
108. RAP1A: Ser180 [HPRD, PhosphoSite, phosphoELM]
109. RAP1B: Ser179 [HPRD, PhosphoSite, phosphoELM]
110. RAP1GAP: Ser554 [HPRD, PhosphoSite, phosphoELM]; Ser563 [HPRD, PhosphoSite, phosphoELM]
111. RGS14: Ser260 [HPRD, PhosphoSite, phosphoELM]; Thr495 [HPRD, PhosphoSite, phosphoELM]
112. RHOA: Ser188 [HPRD, PhosphoSite, phosphoELM]
113. RYR2: Ser2031 [PhosphoSite, phosphoELM]; Ser2808 [HPRD, PhosphoSite, phosphoELM]
114. SGK1: Thr464 [PhosphoSite, phosphoELM]
115. SI: Ser7 [HPRD, phosphoELM]
116. SLC2A2: Ser491 [HPRD, phosphoELM]; Ser503 [HPRD, phosphoELM]; Ser505 [HPRD, phosphoELM]
117. SLC4A4: Ser1026 [HPRD, PhosphoSite, phosphoELM]
118. SOX9: Ser64 [PhosphoSite, phosphoELM]; Ser181 [PhosphoSite, phosphoELM]
119. SRC: Ser17 [HPRD, PhosphoSite, phosphoELM]
120. STK24: Thr18 [HPRD, PhosphoSite, phosphoELM]
121. STMN1: Ser63 [HPRD, PhosphoSite, phosphoELM]
122. STOM: Ser10 [HPRD, PhosphoSite, phosphoELM]
123. SUN2: Ser12 [HPRD, PhosphoSite, phosphoELM]; Ser54 [HPRD, PhosphoSite, phosphoELM]; Ser116 [HPRD, PhosphoSite, phosphoELM]
124. TAL1: Ser172 [HPRD, PhosphoSite, phosphoELM]
125. TH: Ser71 [HPRD, PhosphoSite, phosphoELM]
126. THOP1: Ser643 [HPRD, PhosphoSite, phosphoELM]
127. TPH1: Ser58 [HPRD, phosphoELM]
128. VASP: Ser157 [HPRD, PhosphoSite, phosphoELM]; Ser239 [HPRD, PhosphoSite, phosphoELM]; Thr278 [HPRD, PhosphoSite, phosphoELM]
129. VDR: Ser232 [PhosphoSite, phosphoELM]
130. VTN: Ser397 [HPRD, PhosphoSite, phosphoELM]
131. YWHAZ: Ser58 [HPRD, PhosphoSite, phosphoELM]

Enzyme: PRKY